Organism: Homo sapiens
Source: scConnect, family

Members (4):
- RXFP1, RXFP2, RXFP3, RXFP4

Category: Relaxin family peptide receptors